Pathway: UDP-N-acetyl-alpha-D-glucosamine biosynthesis
Organism: Brucella abortus biovar 1 (strain 9-941)

Class: Nucleotide-sugar biosynthesis

Sub-pathway: N-acetyl-alpha-D-glucosamine 1-phosphate from alpha-D-glucosamine 6-phosphate (route II)
Step 2 of 2: Bifunctional protein GlmU, gene glmU (BruAb2_0641), UniProt Q577Y2, EC 2.7.7.23, 2.3.1.157
  alpha-D-glucosamine 1-phosphate + acetyl-CoA = N-acetyl-alpha-D-glucosamine 1-phosphate + CoA + H(+) [RHEA:13725]
  N-acetyl-alpha-D-glucosamine 1-phosphate + UTP + H(+) = UDP-N-acetyl-alpha-D-glucosamine + diphosphate [RHEA:13509]
  Cofactors: Mg(2+)
  Location: Cytoplasm
  Function: Catalyzes the last two sequential reactions in the de novo biosynthetic pathway for UDP-N-acetylglucosamine (UDP-GlcNAc). The C-terminal domain catalyzes the transfer of acetyl group from acetyl coenzyme A to glucosamine-1-phosphate (GlcN-1-P) to produce N-acetylglucosamine-1-phosphate (GlcNAc-1-P), which is converted into UDP-GlcNAc by the transfer of uridine 5-monophosphate (from uridine 5-triphosphate), a reaction catalyzed by the N-terminal domain.
  Evidence for the pathway: by sequence model

Sub-pathway: UDP-N-acetyl-alpha-D-glucosamine from N-acetyl-alpha-D-glucosamine 1-phosphate
Step 1 of 1: Bifunctional protein GlmU, gene glmU (BruAb2_0641), UniProt Q577Y2, EC 2.7.7.23, 2.3.1.157
  alpha-D-glucosamine 1-phosphate + acetyl-CoA = N-acetyl-alpha-D-glucosamine 1-phosphate + CoA + H(+) [RHEA:13725]
  N-acetyl-alpha-D-glucosamine 1-phosphate + UTP + H(+) = UDP-N-acetyl-alpha-D-glucosamine + diphosphate [RHEA:13509]
  Cofactors: Mg(2+)
  Location: Cytoplasm
  Evidence for the pathway: by sequence model
